Regulon: QorR regulon
Species: Rhodococcus sp. RHA1
Database: RegPrecise 3
Biological process: Energy metabolism
Regulator family: HxlR
Regulator locus tag: RHA1_ro02138
Regulog: QorR - Nocardiaceae
Regulator type: Transcription factor
Regulation mode: repressor
Size: 2 genes in 2 operons
Method: comparative genomics reconstruction; positions are relative to the first gene's start codon

Regulated operons:
Operon qorR
  Site: GCACTAATTTTTCGTAAGTGC at -66 (score 6.6)
  qorR (RHA1_ro02138): Redox-sensing transcriptional regulator QorR, HxlR family
Operon qorB
  Site: GCACTTACGAAAAATTAGTGC at -79 (score 6.6)
  qorB (RHA1_ro02137): Quinone oxidoreductase 2, NAD(P)H dependent (EC 1.6.5.2)
